Reaction: diphosphate (MNXM11) + AMP (MNXM728294) + L-Tyrosyl-tRNA(Tyr) (MNXM741213) = ATP (MNXM3) + L-tyrosine (MNXM76) + a tRNATyr (MNXM90668)
Not balanced or not checked.
Compounds:
- diphosphate (MNXM11; chebi:33019), HO7P2, charge -3, SMILES [H]OP(=O)([O-])OP(=O)([O-])[O-]
- AMP (MNXM728294; chebi:456215), C10H12N5O7P, charge -2, SMILES NC1=NC=NC2=C1N=CN2[C@@H]1O[C@H](COP(=O)([O-])[O-])[C@@H](O)[C@H]1O
- L-Tyrosyl-tRNA(Tyr) (MNXM741213; keggC:C02839), C29H38N6O18P2*2, charge 0, SMILES [*][C@@H]1O[C@H](CO)[C@@H](OP(=O)(O)OC[C@H]2O[C@@H]([*])[C@H](O)[C@@H]2OP(=O)(O)OC[C@H]2O[C@@H](N3C=NC4=C3N=CN=C4N)[C@H](OC(=O)[C@@H](N)CC3=CC=C(O)C=C3)[C@@H]2O)[C@H]1O
- ATP (MNXM3; chebi:30616), C10H12N5O13P3, charge -4, SMILES NC1=NC=NC2=C1N=CN2[C@@H]1O[C@H](COP(=O)([O-])OP(=O)([O-])OP(=O)([O-])[O-])[C@@H](O)[C@H]1O
- L-tyrosine (MNXM76; chebi:58315), C9H11NO3, charge 0, SMILES [NH3+][C@@H](CC1=CC=C(O)C=C1)C(=O)[O-]
- a tRNATyr (MNXM90668; metacycM:TYR-tRNAs), C28H34N11O21P3*, charge -3, SMILES [*]OP(=O)([O-])OC[C@H]1O[C@@H](N2C=CC(N)=NC2=O)[C@H](O)[C@@H]1OP(=O)([O-])OC[C@H]1O[C@@H](N2C=CC(N)=NC2=O)[C@H](O)[C@@H]1OP(=O)([O-])OC[C@H]1O[C@@H](N2C=NC3=C(N)N=CN=C32)[C@H](O)[C@@H]1O

The same reaction in each source database:
- KEGG: ATP + L-Tyrosine + tRNA(Tyr) <=> AMP + Diphosphate + L-Tyrosyl-tRNA(Tyr)

Names: L-tyrosine:tRNA(Tyr) ligase (AMP-forming); tyrosine--tRNA ligase
EC numbers: 6.1.1.1 (tyrosine--tRNA ligase)
Source identifiers: KEGG R02918
MetaNetX MNXR146616
